UMP biosynthesis via salvage pathway in Mycolicibacterium paratuberculosis (strain ATCC BAA-968 / K-10) (Mycobacterium paratuberculosis)

Class: Pyrimidine metabolism

Sub-pathway: UMP from uracil
Step 1 of 1: Uracil phosphoribosyltransferase, gene upp (MAP_3431c), UniProt Q73UD7, EC 2.4.2.9
  UMP + diphosphate = 5-phospho-alpha-D-ribose 1-diphosphate + uracil [RHEA:13017]
  Cofactors: Mg(2+)
  Regulation: Allosterically activated by GTP.
  Evidence for the pathway: by sequence model
